FMN biosynthesis in Kluyveromyces lactis (strain ATCC 8585 / CBS 2359 / DSM 70799 / NBRC 1267 / NRRL Y-1140 / WM37) (Yeast) (Candida sphaerica)

Class: Cofactor biosynthesis

Sub-pathway: FMN from riboflavin (ATP route)
Step 1 of 1: Riboflavin kinase, gene FMN1 (KLLA0C15213g), UniProt Q6CT57, EC 2.7.1.26
  riboflavin + ATP = FMN + ADP + H(+) [RHEA:14357]
  Cofactors: Zn(2+), Mg(2+)
